Organism: Escherichia coli O157:H7

Sub-pathway: indole and pyruvate from L-tryptophan
Step 1 of 1: Tryptophanase, gene tnaA (Z5203), UniProt Q8XB34, EC 4.1.99.1
  L-tryptophan + H2O = indole + pyruvate + NH4(+) [RHEA:19553]
  Cofactors: pyridoxal 5'-phosphate

Pathway: L-tryptophan degradation via pyruvate pathway (amino-acid degradation) in Escherichia coli O157:H7.
